Organism: Homo sapiens

Subunits:
Neutrophil elastase (ELANE, UniProt P08246), EC 3.4.21.37. Modifies the functions of natural killer cells, monocytes and granulocytes. Inhibits C5a-dependent neutrophil enzyme release and chemotaxis.
Alpha-1-antitrypsin (SERPINA1, UniProt P01009). Inhibitor of serine proteases. Its primary target is elastase, but it also has a moderate affinity for plasmin and thrombin. Irreversibly inhibits trypsin, chymotrypsin and plasminogen activator. The aberrant form inhibits insulin-induced NO synthesis in platelets, decreases coagulation time and has proteolytic activity against insulin and plasmin.

Enzyme or complex: SERPINA1-ELA2 complex